Nucleotide sugars metabolism in Acinetobacter baumannii ATCC 19606 = CIP 70.34 = JCM 6841
Subsystem of Curated model of A. baumannii ATCC 19606 (BioModels MODEL2406250008), a genome-scale metabolic model of Acinetobacter baumannii ATCC 19606 = CIP 70.34 = JCM 6841. It holds 1 reaction and 2 genes.

- dTDP-glucose <=> dTDP-galactose in the cytoplasm. dTDPglucose 4-epimerase (EC 5.1.3.2), encoded by PROKKA_02634 or PROKKA_01039.